Candidate Homo sapiens genes, from OCR of the figure and alias matching: COX5A

Caption: Metabolic pathway alterations associated with mitochondrial transplantation in sepsis. Pathway mapping of discriminant metabolites showing the impact of sepsis and the restorative effects of mitochondrial transplantation (MT) in (A) peripheral blood mononuclear cells and (B) splenocytes. Metabolites downregulated in sepsis and recovered after MT are highlighted, including intermediates of amino acid metabolism, the tricarboxylic acid (TCA) cycle, and carbohydrate metabolism. These results indicate that exogenous mitochondria promote the reactivation of oxidative and biosynthetic metabolic pathways in immune cells
Paper: Mitochondrial Transplantation Restores Immune Cell Metabolism in Sepsis: A Metabolomics Study. Tae Nyoung Chung, et al. Int J Mol Sci. 2026 Jan;27(1). PMC12785550, F4
Pathway figure: Metabolic pathway alterations associated with mitochondrial transplantation in sepsis
